gpcr
Organism: Homo sapiens
Source: GPCRdb, functional category of intercellular communication
Parent category: receptor

Members (805):
1. ACKR1, ACKR2, ACKR3, ACKR4, ADCYAP1R1, ADGRA1, ADGRA2, ADGRA3, ADGRB1, ADGRB2, ADGRB3, ADGRD1, ADGRD2, ADGRE1, ADGRE2, ADGRE3, ADGRE4P, ADGRE5, ADGRF1, ADGRF2P, ADGRF3, ADGRF4, ADGRF5, ADGRG1, ADGRG2, ADGRG3, ADGRG4, ADGRG5, ADGRG6, ADGRG7, ADGRL1, ADGRL2, ADGRL3, ADGRL4, ADGRV1, ADORA1, ADORA2A, ADORA2B, ADORA3, ADRA1A, ADRA1B, ADRA1D, ADRA2A, ADRA2B, ADRA2C, ADRB1, ADRB2, ADRB3, AGTR1, AGTR2
2. APLNR, AVPR1A, AVPR1B, AVPR2, BDKRB1, BDKRB2, BRS3, C3AR1, C5AR1, C5AR2, CALCR, CALCRL, CASR, CCKAR, CCKBR, CCR1, CCR10, CCR2, CCR3, CCR4, CCR5, CCR6, CCR7, CCR8, CCR9, CCRL2, CELSR1, CELSR2, CELSR3, CHRM1, CHRM2, CHRM3, CHRM4, CHRM5, CMKLR1, CMKLR2, CNR1, CNR2, CRHR2, CX3CR1, CXCR1, CXCR2, CXCR3, CXCR4, CXCR5, CXCR6, CYSLTR1, CYSLTR2, DRD1, DRD2
3. DRD3, DRD4, DRD5, EDNRA, EDNRB, F2R, F2RL1, F2RL2, F2RL3, FFAR1, FFAR2, FFAR3, FFAR4, FPR1, FPR2, FPR3, FSHR, FZD1, FZD10, FZD2, FZD3, FZD4, FZD5, FZD6, FZD7, FZD8, FZD9, GABBR1, GABBR2, GALR1, GALR2, GALR3, GCGR, GHRHR, GHSR, GIPR, GLP1R, GLP2R, GNRHR, GPBAR1, GPER1, GPR101, GPR107, GPR119, GPR12, GPR132, GPR135, GPR137, GPR139, GPR141
4. GPR142, GPR143, GPR146, GPR148, GPR149, GPR15, GPR150, GPR151, GPR152, GPR153, GPR156, GPR157, GPR158, GPR160, GPR161, GPR162, GPR17, GPR171, GPR173, GPR174, GPR176, GPR179, GPR18, GPR182, GPR183, GPR19, GPR20, GPR21, GPR22, GPR25, GPR26, GPR27, GPR3, GPR31, GPR32, GPR33, GPR34, GPR35, GPR37, GPR37L1, GPR39, GPR4, GPR42, GPR45, GPR50, GPR52, GPR55, GPR6, GPR61, GPR62
5. GPR63, GPR65, GPR68, GPR75, GPR78, GPR82, GPR83, GPR84, GPR85, GPR87, GPR88, GPRC5A, GPRC5B, GPRC5C, GPRC5D, GPRC6A, GRM1, GRM2, GRM3, GRM4, GRM5, GRM6, GRM7, GRM8, GRPR, HCAR1, HCAR2, HCAR3, HCRTR1, HCRTR2, HRH1, HRH2, HRH3, HRH4, HTR1A, HTR1B, HTR1D, HTR1E, HTR1F, HTR2A, HTR2B, HTR2C, HTR4, HTR5A, HTR6, HTR7, KISS1R, LGR4, LGR5, LGR6
6. LHCGR, LPAR1, LPAR2, LPAR3, LPAR4, LPAR5, LPAR6, LTB4R, LTB4R2, MAS1, MAS1L, MC1R, MC2R, MC3R, MC4R, MC5R, MCHR1, MCHR2, MLNR, MRGPRD, MRGPRE, MRGPRF, MRGPRG, MRGPRX1, MRGPRX2, MRGPRX3, MRGPRX4, MTNR1A, MTNR1B, NMBR, NMUR1, NMUR2, NPBWR1, NPBWR2, NPFFR1, NPFFR2, NPSR1, NPY1R, NPY2R, NPY4R, NPY5R, NPY6R, NTSR1, NTSR2, OPN1LW, OPN1MW, OPN1SW, OPN3, OPN4, OPN5
7. OPRD1, OPRK1, OPRL1, OPRM1, OR10A2, OR10A3, OR10A4, OR10A5, OR10A6, OR10A7, OR10AC1, OR10AD1, OR10AG1, OR10C1, OR10D3, OR10G2, OR10G3, OR10G4, OR10G6, OR10G7, OR10G8, OR10G9, OR10H1, OR10H2, OR10H3, OR10H4, OR10H5, OR10J1, OR10J3, OR10J4, OR10J5, OR10K1, OR10K2, OR10P1, OR10Q1, OR10R2, OR10S1, OR10T2, OR10V1, OR10W1, OR10X1, OR10Z1, OR11A1, OR11G2, OR11H1, OR11H12, OR11H2, OR11H4, OR11H6, OR11H7
8. OR11L1, OR12D1, OR12D2, OR12D3, OR13A1, OR13C2, OR13C3, OR13C4, OR13C5, OR13C7, OR13C8, OR13C9, OR13D1, OR13F1, OR13G1, OR13H1, OR13J1, OR14A16, OR14A2, OR14C36, OR14I1, OR14J1, OR14K1, OR14L1, OR1A1, OR1A2, OR1B1, OR1C1, OR1D2, OR1D4, OR1D5, OR1E1, OR1E2, OR1E3, OR1F1, OR1G1, OR1I1, OR1J1, OR1J2, OR1J4, OR1K1, OR1L1, OR1L3, OR1L4, OR1L6, OR1L8, OR1M1, OR1N1, OR1N2, OR1P1
9. OR1Q1, OR1S1, OR1S2, OR2A1, OR2A12, OR2A14, OR2A2, OR2A25, OR2A4, OR2A5, OR2A7, OR2AE1, OR2AG1, OR2AG2, OR2AJ1, OR2AK2, OR2AP1, OR2AT4, OR2B11, OR2B2, OR2B3, OR2B6, OR2C1, OR2C3, OR2D2, OR2D3, OR2F1, OR2F2, OR2G2, OR2G3, OR2G6, OR2H1, OR2H2, OR2J1, OR2J2, OR2J3, OR2K2, OR2L13, OR2L2, OR2L3, OR2L5, OR2L8, OR2M2, OR2M3, OR2M4, OR2M5, OR2M7, OR2S2, OR2T1, OR2T10
10. OR2T11, OR2T12, OR2T2, OR2T27, OR2T29, OR2T3, OR2T33, OR2T34, OR2T35, OR2T4, OR2T5, OR2T6, OR2T7, OR2T8, OR2V1, OR2V2, OR2W1, OR2W3, OR2Y1, OR2Z1, OR3A1, OR3A2, OR3A3, OR4A15, OR4A16, OR4A47, OR4A5, OR4A8, OR4B1, OR4C11, OR4C12, OR4C13, OR4C15, OR4C16, OR4C3, OR4C45, OR4C46, OR4C5, OR4C6, OR4D1, OR4D10, OR4D11, OR4D2, OR4D5, OR4D6, OR4D9, OR4E1, OR4E2, OR4F15, OR4F17
11. OR4F21, OR4F3, OR4F4, OR4F5, OR4F6, OR4K1, OR4K13, OR4K14, OR4K15, OR4K17, OR4K2, OR4K3, OR4K5, OR4L1, OR4M1, OR4M2, OR4M2B, OR4N2, OR4N4, OR4N4C, OR4N5, OR4P4, OR4Q2, OR4Q3, OR4S1, OR4S2, OR4X1, OR4X2, OR51A2, OR51A4, OR51A7, OR51B2, OR51B4, OR51B5, OR51B6, OR51D1, OR51E1, OR51E2, OR51F1, OR51F2, OR51G1, OR51G2, OR51H1, OR51I1, OR51I2, OR51J1, OR51L1, OR51M1, OR51Q1, OR51S1
12. OR51T1, OR51V1, OR52A1, OR52A5, OR52B2, OR52B4, OR52B6, OR52D1, OR52E1, OR52E2, OR52E4, OR52E5, OR52E6, OR52E8, OR52H1, OR52I1, OR52I2, OR52J3, OR52K1, OR52K2, OR52L1, OR52M1, OR52N1, OR52N2, OR52N4, OR52N5, OR52P1, OR52R1, OR52W1, OR56A1, OR56A3, OR56A4, OR56A5, OR56B1, OR56B4, OR5A1, OR5A2, OR5AC1, OR5AC2, OR5AK2, OR5AL1, OR5AN1, OR5AP2, OR5AR1, OR5AS1, OR5AU1, OR5B12, OR5B17, OR5B2, OR5B21
13. OR5B3, OR5C1, OR5D13, OR5D14, OR5D16, OR5D18, OR5F1, OR5G3, OR5H1, OR5H14, OR5H15, OR5H2, OR5H6, OR5H8, OR5I1, OR5J2, OR5K1, OR5K2, OR5K3, OR5K4, OR5L1, OR5L2, OR5M1, OR5M10, OR5M11, OR5M3, OR5M8, OR5M9, OR5P2, OR5P3, OR5T1, OR5T2, OR5T3, OR5V1, OR5W2, OR6A2, OR6B1, OR6B2, OR6B3, OR6C1, OR6C2, OR6C3, OR6C4, OR6C6, OR6C65, OR6C68, OR6C70, OR6C74, OR6C75, OR6C76
14. OR6F1, OR6J1, OR6K2, OR6K3, OR6K6, OR6M1, OR6N1, OR6N2, OR6P1, OR6Q1, OR6S1, OR6T1, OR6V1, OR6X1, OR6Y1, OR7A10, OR7A17, OR7A5, OR7C1, OR7C2, OR7D2, OR7D4, OR7E24, OR7G1, OR7G2, OR7G3, OR8A1, OR8B12, OR8B2, OR8B3, OR8B4, OR8B8, OR8D1, OR8D2, OR8D4, OR8G1, OR8G5, OR8H1, OR8H2, OR8H3, OR8I2, OR8J1, OR8J2, OR8J3, OR8K1, OR8K3, OR8K5, OR8S1, OR8U1, OR8U3
15. OR8U8, OR8U9, OR9A2, OR9A4, OR9G1, OR9G4, OR9G9, OR9I1, OR9K2, OR9Q1, OR9Q2, OXER1, OXGR1, OXTR, P2RY1, P2RY10, P2RY11, P2RY12, P2RY13, P2RY14, P2RY2, P2RY4, P2RY6, P2RY8, PRLHR, PROKR1, PROKR2, PTAFR, PTGDR, PTGDR2, PTGER1, PTGER2, PTGER3, PTGER4, PTGFR, PTGIR, PTH1R, PTH2R, QRFPR, RHO, RRH, RXFP1, RXFP2, RXFP3, RXFP4, S1PR1, S1PR2, S1PR3, S1PR4, S1PR5
16. SCTR, SMO, SSTR1, SSTR2, SSTR3, SSTR4, SSTR5, SUCNR1, TAAR1, TAAR2, TAAR3P, TAAR5, TAAR6, TAAR8, TAAR9, TACR1, TACR2, TACR3, TAS1R1, TAS1R2, TAS1R3, TAS2R1, TAS2R10, TAS2R13, TAS2R14, TAS2R16, TAS2R19, TAS2R20, TAS2R3, TAS2R30, TAS2R31, TAS2R38, TAS2R39, TAS2R4, TAS2R40, TAS2R41, TAS2R42, TAS2R43, TAS2R45, TAS2R46, TAS2R5, TAS2R50, TAS2R60, TAS2R7, TAS2R8, TAS2R9, TBXA2R, TMEM116, TPRA1, TRHR
17. TSHR, UTS2R, VIPR1, VIPR2, XCR1